Schematic diagram of the carbon cycle pathway
Analysis of the Changes in Physicochemical Properties and Microbial Communities During Fermentation of Sweet Fermented Rice. Jiaqiong Wan, et al. Foods. 2025 Apr;14(7). PMC11988636, F10

(a) Schematic diagram of the carbon cycle pathway. (b) Contribution map of species to genes. (c) Bray cluster analysis and stack plot of functional genes
